HR (Homo sapiens): relations recorded in Comparative Toxicogenomics Database
Pathway Commons computed the links between genes from records about chemicals. Many just mean that two genes share a chemical or a treatment in the cited papers.

HR controls expression of CAMP [PMID 22466564]; CYP24A1 [PMID 22466564]; SLC30A10 [PMID 22466564].
HR has its expression controlled by EGF [PMID 24758408].
HR has its state changed by ADIPOQ [PMID 19081562, 29389661]; AKR1C3 [PMID 19010312, 20036328, 29389661]; BMP15 [PMID 22366471, 29389661]; BMP2 [PMID 23313114, 29389661]; CGA [PMID 19501113, 20378682, 22451503, 29389661]; CGB3 [PMID 8263139, 18191855, 19368227, 20130263, 22429990, 22461451 and 2 more]; CGB5 [PMID 8263139, 18191855, 19368227, 20130263, 22429990, 22461451 and 2 more]; CGB8 [PMID 8263139, 18191855, 19368227, 20130263, 22429990, 22461451 and 2 more]; COMT [PMID 15288375, 29389661]; CYP19A1 [PMID 9435150, 16024248, 16030167, 16054388, 16569475, 21259292 and 4 more]; CYP1A1 [PMID 29389661, 31374317]; CYP2C19 [PMID 9714305, 29389661]; ESR1 [PMID 16061840, 29389661]; ESRRA [PMID 20351196, 29389661]; FGF8 [PMID 29389661]; FGF9 [PMID 22798350, 29389661]; FSHB [PMID 8263139, 17028438, 18535249, 19081562, 19501113, 22067323 and 12 more]; GDF9 [PMID 22366471, 29389661]; HSD17B1 [PMID 16054388, 18855374, 29389661]; HSD17B12 [PMID 16166196, 17280614, 17641292, 29389661]; HSD17B2 [PMID 16054388, 29389661]; HSD17B4 [PMID 16054388, 29389661]; HSD17B7 [PMID 16054388, 29389661]; IGF1 [PMID 17656051, 19081562, 21239528, 21315524, 22798350, 23152920 and 2 more]; IGF2 [PMID 24055520, 29389661].
HR has its state changed by LHB [PMID 8263139, 19394185, 23433069, 29389661]; NAMPT [PMID 23315983, 29389661]; PRL [PMID 2943108, 12650681, 29389661]; SLCO1B1 [PMID 16534140, 22022402, 22466564]; SLCO1B3 [PMID 16534140, 22466564]; SULT1E1 [PMID 29389661]; SULT2A1 [PMID 22466564]; TGFB1 [PMID 18635743, 29389661]; TNF [PMID 16030167, 29389661].
HR is affected by 17beta-estradiol [PMID 23019147, 24758408, 29389661, 31614463]; 17beta-hydroxy-17-methylestra-4,9,11-trien-3-one [PMID 28751236]; 2,3,7,8-tetrachlorodibenzodioxine [PMID 23152189]; 3,3',5-triiodo-L-thyronine [PMID 25172293, 26096596]; 4,4'-sulfonyldiphenol [PMID 29389661]; Aflatoxin B2 alpha [PMID 30157460]; N(alpha)-methyl-L-tryptophan [PMID 31054353]; Resveratrol [PMID 23557933, 25888808]; S-(1,2-dichlorovinyl)-L-cysteine [PMID 35811015]; aflatoxin B1 [PMID 30157460]; all-trans-retinoic acid [PMID 23724009, 23830798]; benzo[a]pyrene [PMID 27901495]; bisphenol A [PMID 28751236, 29389661, 31601247]; butanal [PMID 26079696]; calcitriol [PMID 16002434, 26485663]; cisplatin [PMID 27392435]; doxorubicin [PMID 29803840, 30031762]; formaldehyde [PMID 28937961]; genistein [PMID 23019147]; lead(0) [PMID 19921347]; leflunomide [PMID 28988120]; lipopolysaccharide [PMID 35811015]; lithocholic acid [PMID 22466564]; niclosamide [PMID 36318118]; paracetamol [PMID 22230336, 26690555, 33387578].
HR is affected by sodium arsenite [PMID 34032870]; sulforaphane [PMID 31838189]; sunitinib [PMID 31533062]; trichostatin A [PMID 22466564, 28542535]; urethane [PMID 28818685]; valproic acid [PMID 29154799].
HR is in a complex with AR; ESR1; VDR.